BCR-Dk
Type: complex
Organism: Homo sapiens
Identifier: SIGNOR-C435
Members: Immunoglobulin delta heavy chain, Immunoglobulin kappa light chain, CD79A, CD79B

Targets:
1. BCR-Dk (complex) up-regulates the activity of SYK by binding. PMID 32323266